Current Implications of microRNAs in Genome Stability and Stress Responses of Ovarian Cancer
Current Implications of microRNAs in Genome Stability and Stress Responses of Ovarian Cancer. Arkadiusz Gajek, et al. Cancers (Basel). 2021 Jun;13(11):2690. PMC8199164, F2

The role of miRNAs as a regulator of DDR. DNA damage triggers the activation of the ATR/CHK1 pathway, which is responsible for substrates phosphorylation (i.e., H2AX, p53, and BRCA 1/2) to repair DNA damage. Single-strand DNA damage is identified and repaired by poly (ADP-ribose) polymerase (PARP) pathway activation, predominantly through base excision repair (BER). With continuous PARP inhibition, ssDNA breaks are converted to dsDNA breaks during DNA replication in which replication forks stall at the point of DNA damage. Over-expressed or down-regulated miRNAs may affect DDR by changing the expression of repair genes.
